71-hydroxychlorophyllide a2 (cpd46499) in ModelSEED biochemistry

formula C35H31MgN4O6, charge -1, mass 626.95; SMILES C=CC1=C(CO)C2=[N]3->[Mg]45<-[N]6=C(C=c7c(C)c(C=C)c([n]74)=C2)[C@@H](C)[C@H](CCC(=O)[O-])C6=C2c4c(c(C)c([n]45)C=C13)C(=O)C2C(=O)OC

MetaCyc CPD-22993

Formed in:
- NADPH + O2 + H+ + Divinyl chlorophyllide a <=> H2O + NADP + 71-hydroxychlorophyllide a2 (rxn60563)
Consumed in:
- NADPH + O2 + H+ + 71-hydroxychlorophyllide a2 <=> H2O + NADP + 71-dihydroxychlorophyllide a2 (rxn58254)